Organism: Homo sapiens

Regulation collected from pathway and interaction resources:
Signalling regulators without a cited paper, each activates [this gene product]: GM2A [KEGG-MEDICUS]
FOXP3 (Forkhead box protein P3) regulates transcription of [this gene product] [HTRIdb; PMID 20554955]
Transcription factors without a cited paper, each regulates transcription of [this gene product]: JUN [HOCOMOCO, RegNetwork, TRED, DoRothEA confidence C]
Small molecules without a cited paper, each acts on [this gene product]: 259331, 2733526 [CancerDrugsDB]
Binding partners, no direction known: HEXA [HINT, IntAct; PMID 16698036, 33961781]; [this gene product] [HINT, HPRD; PMID 11447134, 12662933, 12706724, 16698036, 1967020]

Intercellular roles and location: ecm, extracellular, intracellular, transmembrane

Target: HEXB
Identifier: P07686
Protein name: Beta-hexosaminidase subunit beta